Organism: Homo sapiens

## Subunits
40S ribosomal protein S30 (FAU, UniProt P62861)
40S ribosomal protein S10 (RPS10, UniProt P46783). Component of the 40S ribosomal subunit.
40S ribosomal protein S11 (RPS11, UniProt P62280)
40S ribosomal protein S12 (RPS12, UniProt P25398)
40S ribosomal protein S13 (RPS13, UniProt P62277)
40S ribosomal protein S14 (RPS14, UniProt P62263)
40S ribosomal protein S15 (RPS15, UniProt P62841)
40S ribosomal protein S15a (RPS15A, UniProt P62244)
40S ribosomal protein S16 (RPS16, UniProt P62249)
40S ribosomal protein S17 (RPS17, UniProt P08708)
40S ribosomal protein S18 (RPS18, UniProt P62269). Located at the top of the head of the 40S subunit, it contacts several helices of the 18S rRNA.
40S ribosomal protein S19 (RPS19, UniProt P39019). Required for pre-rRNA processing and maturation of 40S ribosomal subunits.
40S ribosomal protein S2 (RPS2, UniProt P15880)
40S ribosomal protein S20 (RPS20, UniProt P60866)
40S ribosomal protein S21 (RPS21, UniProt P63220)
40S ribosomal protein S23 (RPS23, UniProt P62266)
40S ribosomal protein S24 (RPS24, UniProt P62847). Required for processing of pre-rRNA and maturation of 40S ribosomal subunits.
40S ribosomal protein S25 (RPS25, UniProt P62851)
40S ribosomal protein S26 (RPS26, UniProt P62854)
Ubiquitin-40S ribosomal protein S27a (RPS27A, UniProt P62979). Ubiquitin: Exists either covalently attached to another protein, or free (unanchored). When covalently bound, it is conjugated to target proteins via an isopeptide bond either as a monomer (monoubiquitin), a polymer linked via different Lys residues of the ubiquitin (polyubiquitin chains) or a linear polymer linked via the initiator Met of the ubiquitin (linear polyubiquitin chains). Polyubiquitin chains, when attached to a target protein, have different functions depending on the Lys residue of the ubiquitin that is linked: Lys-6-linked may be involved in DNA repair; Lys-11-linked is involved in ERAD (endoplasmic reticulum-associated degradation) and in cell-cycle regulation; Lys-29-linked is involved in lysosomal degradation; Lys-33-linked is involved in kinase modification; Lys-48-linked is involved in protein degradation via the proteasome; Lys-63-linked is involved in endocytosis, DNA-damage responses as well as in signaling processes leading to activation of the transcription factor NF-kappa-B. Linear polymer chains formed via attachment by the initiator Met lead to cell signaling. Ubiquitin is usually conjugated to Lys residues of target proteins, however, in rare cases, conjugation to Cys or Ser residues has been observed. When polyubiquitin is free (unanchored-polyubiquitin), it also has distinct roles, such as in activation of protein kinases, and in signaling.
40S ribosomal protein S28 (RPS28, UniProt P62857)
40S ribosomal protein S29 (RPS29, UniProt P62273)
40S ribosomal protein S3 (RPS3, UniProt P23396), EC 4.2.99.18. Involved in translation as a component of the 40S small ribosomal subunit (PubMed:8706699). Has endonuclease activity and plays a role in repair of damaged DNA (PubMed:7775413). Cleaves phosphodiester bonds of DNAs containing altered bases with broad specificity and cleaves supercoiled DNA more efficiently than relaxed DNA (PubMed:15707971). Displays high binding affinity for 7,8-dihydro-8-oxoguanine (8-oxoG), a common DNA lesion caused by reactive oxygen species (ROS) (PubMed:14706345). Has also been shown to bind with similar affinity to intact and damaged DNA (PubMed:18610840). Stimulates the N-glycosylase activity of the base excision protein OGG1 (PubMed:15518571). Enhances the uracil excision activity of UNG1 (PubMed:18973764). Also stimulates the cleavage of the phosphodiester backbone by APEX1 (PubMed:18973764). When located in the mitochondrion, reduces cellular ROS levels and mitochondrial DNA damage (PubMed:23911537). Has also been shown to negatively regulate DNA repair in cells exposed to hydrogen peroxide (PubMed:17049931). Plays a role in regulating transcription as part of the NF-kappa-B p65-p50 complex where it binds to the RELA/p65 subunit, enhances binding of the complex to DNA and promotes transcription of target genes (PubMed:18045535). Represses its own translation by binding to its cognate mRNA (PubMed:20217897). Binds to and protects TP53/p53 from MDM2-mediated ubiquitination (PubMed:19656744). Involved in spindle formation and chromosome movement during mitosis by regulating microtubule polymerization (PubMed:23131551). Involved in induction of apoptosis through its role in activation of CASP8 (PubMed:14988002). Induces neuronal apoptosis by interacting with the E2F1 transcription factor and acting synergistically with it to up-regulate pro-apoptotic proteins BCL2L11/BIM and HRK/Dp5 (PubMed:20605787). Interacts with TRADD following exposure to UV radiation and induces apoptosis by caspase-dependent JNK activation (PubMed:22510408).
40S ribosomal protein S3a (RPS3A, UniProt P61247). May play a role during erythropoiesis through regulation of transcription factor DDIT3.
40S ribosomal protein S4, X isoform (RPS4X, UniProt P62701)
40S ribosomal protein S5 (RPS5, UniProt P46782)
40S ribosomal protein S6 (RPS6, UniProt P62753). May play an important role in controlling cell growth and proliferation through the selective translation of particular classes of mRNA.
40S ribosomal protein S7 (RPS7, UniProt P62081). Required for rRNA maturation.
40S ribosomal protein S8 (RPS8, UniProt P62241)
40S ribosomal protein S9 (RPS9, UniProt P46781)
40S ribosomal protein SA (RPSA, UniProt P08865). Required for the assembly and/or stability of the 40S ribosomal subunit. Required for the processing of the 20S rRNA-precursor to mature 18S rRNA in a late step of the maturation of 40S ribosomal subunits. Also functions as a cell surface receptor for laminin. Plays a role in cell adhesion to the basement membrane and in the consequent activation of signaling transduction pathways. May play a role in cell fate determination and tissue morphogenesis. Acts as a PPP1R16B-dependent substrate of PPP1CA. Also acts as a receptor for several other ligands, including the pathogenic prion protein, viruses, and bacteria.

Enzyme or complex: 40S ribosomal subunit, cytoplasmic 2